2,3-pentanedione
Oryctolagus cuniculus, Comparative Toxicogenomics Database, MeSH C013186

Interactions in context:
- DHRS11 protein results in increased reduction of 2,3-pentanedione (PMID 30926317)
